Regulon: LSM1 regulon
Organism: Saccharomyces cerevisiae S288c
Source: YEASTRACT+ (part 5 of 5)
Targets: 3964 genes: 0 with DNA binding evidence, 3964 with expression evidence, 0 with both
Sign: positive means that the factor raises the gene's expression
Systematic name: YJL124C
Product: Lsm1p

STD1, RSB1, VHS3, NOB1, YOR062C, RPL3, MSA1, GYP1, NRT1, YOR072W, RTS2, BUD21, WHI5, LPX1, TCB1, RKI1, RPS7A, RAS1, RGS2, LEU9, INP53, CEX1, RPO31, RIO1, UBP2,
RGA1, AFI1, EFT1, SIA1, ELG1, RPB2, PDR5, PNS1, RPS28A, RPS30B, MSB1, SPR1, ULS1, PEX27, DED1, RET1, PTP2, STE4, STE13, ODC2, HER1, WTM1, KIN4, ABP140, DSE3,
PAC1, VPH1, SNF2, YPK9, RPS10A, UAF30, BUD7, YOR302W, CPA1, MCH5, RPL20B, SFG1, FAA1, PMT3, LDB19, FRT1, YOR325W, MYO2, PDR10, VMA4, ALA1, KRE5, TEA1, YOR338W, RPA190,
YOR342C, TYE7, REV1, VTS1, RPS12, MRS6, GPB1, NUD1, GDH1, YRF1-7, PLC1, DIP5, RPL36B, GYP5, IQG1, HSP82, FAS2, YPL229W, ALG5, NEW1, FLC1, RPL1A, BMS1, YPL216W, AFT2,
RPL7B, YPL197C, MRN1, RTT10, CTI6, PPQ1, SPT14, CDC60, TGS1, PRM4, KIP2, PEP4, PPT2, PXA1, RPL33A, YPL142C, FRK1, GIP3, RDS2, RPL5, KAP120, BEM3, GDE1, SSE1, SYH1,
EEB1, SSU1, GLR1, RPS6A, RLM1, YPL088W, SEC16, MOT1, RPL21B, GCR1, YPL068C, HTC1, CWC27, ALD6, PDR12, DIG1, CAM1, SSN3, PMA2, SVL3, ERG10, SKS1, RAD1, VTC3, CTF19,
IRC15, HST2, CIP1, RRP12, CHL1, NCR1, CIT3, PDH1, YPR002C-A, HAA1, RPA135, AGC1, SDD4, GLN1, RPL43A, YPR044C, ATG11, SMK1, SPE3, TKL1, TEF1, RPL11A, FHL1, RGC1, HOB2,
CLB2, CLB5, THI22, AXL1, YPR127W, RPS23B, MEP3, TAZ1, ASN1, TPO3, TDA6, MMS1, CSA1, DPB2, DPM1, GDB1, SKI3, YPR202W, OLI1, COX2, GDH3, OAF1, GCV3, CLN3, CDC19,
GIP4, MYO4, FRT2, DRS2, LTE1, PMT2, PSK1, CYS3, SSA1, YAL004W, EFB1, VPS8, TFC3, KIN3, YAT1, SWH1, PHO11, IMD1, YBL113C, YBL111C, YBL107W-A, SRO77, PKC1, ECM21, BNA4,
BRN1, MRX3, RPL32, TEL1, RPL23A, BOI1, YBL081W, NUP170, YBL077W, ILS1, RPS8A, YBL070C, AST1, SEF1, KIP1, SKT5, TOD6, SAS3, EDE1, ECM13, FUI1, URA7, POL12, STU1, RIB1,
RPL19B, PEP1, RRN6, FMT1, SCT1, PDR3, UTP20, NTH2, FLR1, IPP1, MNN2, KAP104, GAL10, FUR4, OLA1, YPK3, RPL4A, HMT1, CHS2, QDR3, GIP1, ZTA1, RPS11B, YRO2, PRP6,
CNM1, TIP1, TAT1, PFF1, ECM33, UBC4, MIS1, RPL19A, IST2, KHA1, SRS2, SIP4, ARG3, ALY2, TAX4, IML2, SCP160, PRY1, PRY3, TDH1, IRC8, MTR4, SDH9, GYP6, NSP1,
NUP192, KAR2, VPS53, YPR204W, YCR024C-B, LYS20, MIN10, YGL188C-A, YGR240C-A, MCO6, YKL068W-A, YLR264C-A, YLR342W-A, MIP6, YRF1-8, YAL037C-A, YOR192C-C, NAG1, YBL100W-C, YLR157W-D, YLR157W-E, WIP1, MIN7, YCL048W-A, YER190C-B,
MIN9, YAL037C-B, YBL113W-A, YBR109W-A, YEL077W-A, YEL053W-A, YEL032C-A, YER068C-A, YER152W-A, YER165C-A, YER190C-A, YFL031C-A, YFR009W-A, YGL123C-A, YGR296C-A, YGR296C-B, YHL050W-A, YHR063W-A, YHR218W-A, YHR219C-A, YIL177W-A, YIL115W-A, YJL225W-A, YJL026C-A, YJR140W-A,
YKR075W-A, YLL067W-A, YLL066W-A, YLL044W, YLR286W-A, YLR466C-A, YLR467C-A, YML133W-B, YML133W-A, YMR141W-A, YNL339W-B, YNL339W-A, YOR108C-A, YOR161W-B, YOR335W-A, YOR396C-A, YPL283W-B, YPL283W-A, YPL250W-A, YPR204C-A

RNA-seq analysis - WT vs TF Deletion (indirect evidence; Loll-Krippleber 2017, PMID 28916784). Strain BY4741. Condition: Grown overnight in SDI0  (1.7% yeast nitrogen base lacking inositol, 5% ammonium sulfate, and 2% dextrose), after which diluted and grown in SDI50 (SDI0 + 50 μM inositol, and 1 mM choline) at 30 °C to an absorbance of 0.7 at 600 nm. Transcription factor gene deletion. Genes positively regulated (868):
PHO3, PHO5, VPS15, EXO84, VID24, AIM3, RAD16, LYS2, TFC1, PTC4, MEC1, IRA1, ADH5, TBS1, SPP381, ICS2, NPL4, SMY2, COS111, DUR12, PYC2, PDB1, TDP1, YBR225W, ARO4,
MTC4, RIF1, PPS1, YBR287W, VBA2, SUL1, PHO89, MAL31, CHA1, MRC1, ATG22, HIS4, YCL021W-A, BUD3, SAT4, YCR018C-A, PMP1, NPP1, BPH1, SNT1, TAF2, TVS1, SED4, ATG15, SSK22,
SRB8, ABP1, KIN82, MSH3, CDC39, RDS1, GYP7, YDL228C, WHI4, GDH2, GGC1, SNF3, UFD2, YDL185C-A, VMA1, AIT1, DLD1, GLT1, SAS10, COP1, RPO21, CDC53, CDC48, CYK3, IWR1,
TRM3, PHO2, VAM6, AHK1, USO1, PRM7, BSC1, GPR1, YDL034W, SLX5, SNQ2, KCS1, REG1, MRH1, LYS14, KRS1, DBF4, AFR1, VTC5, DNF2, YDR094W, GIS1, MSH6, STE5, SPO71,
KIN1, ARO1, MTC5, YCF1, HPR1, DOP1, SWI5, YDR149C, NUM1, ENT5, YDR154C, CPR1, HOM2, SEC7, SCC2, SND1, EBS1, MSS4, ADR1, SIR4, IVY1, VHS1, PAM1, EXG2, CCC2,
YDR274C, MTH1, PHM6, GCN2, SSD1, CFT1, SUM1, YSP2, UBX5, SWR1, MSN5, YDR338C, SBE2, EAF1, MOR1, RGA2, EFT2, SAC7, SXM1, TRS120, SYF1, HKR1, CYM1, APT2, YDR442W,
SSN2, PPN1, TOM1, MFA1, SPP41, PHO8, KRE2, PAC11, IZH1, VPS3, PSP1, AGE1, APA2, CIN8, HHY1, POL5, GLY1, GTA1, MCM3, GEA2, PMP2, MNN1, FMP52, SEC3, YAT2,
MIG3, PHM8, MXR1, SAP1, HOM3, HIS1, HMF1, PCL6, ARG56, VTC1, ALD5, PTP3, DOT6, MET6, UBP9, NUP157, FLO8, BOI2, SPR6, RSP5, SAK1, PMD1, GDI1, MAG1, DDI1,
BEM2, RAD4, CHD1, PAB1, DNF1, BCK2, RPH1, RAD3, BRR2, AQY3, OTU1, LAM5, RPO41, MIL1, RIM15, STE2, SMC1, BLM10, VTC2, GCN20, AIP5, FAB1, CSS2, MET10, SMC2,
PHO4, SAP155, MNT2, MTO1, SDT1, KIP3, CLG1, MIG2, CHC1, MDS3, GCN1, TPN1, ATG1, XRN1, HUR1, PMR1, RAD54, ARI1, AMS1, INO80, HUL5, YGL140C, ITC1, SNT2, MON1,
CDC20, YGL114W, PAN2, SPC105, NUP145, MAD1, HSF1, SGF73, PYC1, VIR1, MIG1, ALK1, PUF4, PDR1, LEU1, PMA1, CDH1, YGR017W, YGR018C, IMO32, ACB1, YGR039W, KSS1, RSC1, ADE6,
NNF2, UTP22, VAS1, ASK10, ESP1, CLB1, MEP1, CAF130, SKN1, ECL1, CHO2, RTS3, PSD2, ATF2, RNR4, UBR1, YPP1, ADE3, SLI1, CCH1, CRM1, HSV2, PHO81, YGR237C, YAP1802,
LSC2, RAD2, YGR259C, TNA1, YTA7, SLH1, SCW4, YOR1, BIO2, IMA1, MAL11, ECM29, WSC4, SNF6, YHL008C, STE20, GPA1, MYO1, DAP2, YHI9, NCP1, SMF2, CPR2, OSH3, NMD2,
YHR078W, IRE1, LAM4, KSP1, HXT1, KIC1, SBE22, SET1, YHR131C, SPL2, MTC6, LAM1, YAP1801, MPC2, SOL3, DNA2, PRP8, KOG1, GPI16, MNL1, SCH9, SKN7, PHO12, YIL165C, BNR1,
ESL1, MCM10, MLP2, SLN1, NDC80, ASG1, TAO3, STH1, SIM1, PRM5, NUP159, HOS4, XBP1, AVT7, KTR7, SER33, NEO1, NOT3, SSM4, IRR1, FAA3, DAL1, MGA2, YJL213W, LAA1,
PHO90, UBP12, ELO1, HAL5, FAR1, VPS35, YAK1, URA2, TRK1, PBS2, SPT10, LSM1, NCA3, UTP10, PRM10, YJL107C, CHS6, SAP185, BCK1, RNR2, BBC1, TPH3, VTC4, CYR1, MET3,
BNA1, GEA1, RAV1, RAD26, SSC1, UTR1, CBF1, TOR1, BNA2, BIR1, BUD4, CPA2, JHD2, NMD5, SGM1, MET5, IML1, HIR3, BAT2, URA1, OXP1, DOA1, UBA1, STE6, LOS1,
TOR2, PTK1, PEX1, PXA2, FAS1, PRS1, SNU114, NNK1, APE2, CTK1, MYO3, OAC1, HAP4, SEG2, APE1, HSL1, YJU2, BUD2, SMY1, STB6, MSN4, DEF1, YKL030W, MAE1, PUT3,
URB1, UFD4, MET14, SAP190, SPO14, UTH1, DYN1, MET1, SIS2, YKR075C, ECM4, TGL4, MLP1, ESL2, UBP11, BAS1, YLL067C, YLL066C, FRE6, YBT1, VPS13, UBI4, ENT4, SPA2, KNS1,
COX19, BPT1, PUF3, YEH1, PSR1, SFI1, YLR001C, UBR2, RAD5, RIC1, AFB1, NFG1, YLR046C, FRE8, SHM2, LAM6, SMC4, CSF1, XDJ1, KIN2, REA1, CFT2, ACE2, NHA1, ACS2,
ASP3-1, ASP3-2, ASP3-3, ATG26, MSC3, IFH1, UCC1, TOP3, IRC20, YLR257W, BOP2, YCS4, ECM38, STT4, CDC25, PEX30, GAS2, BUD8, ROM2, SMC6, SKI2, VIP1, URA4, DCK1, TUS1,
SEN1, ECM30, SEC39, SIR3, LEU3, FMP27, YRF1-4, YRF1-5, ERG13, PHO84, NAB6, YML116W-A, ZDS2, NUP188, ARG81, UFO1, HMG1, TCB3, COG8, DAK1, NTE1, HUG1, RSE1, AMD1, SRC1,
YAP1, VRL1, PLB1, CLU1, MSN2, YMR046W-A, STV1, MOT3, PDS5, NAM7, VBA1, MUB1, LAF1, YPK2, YKU80, ILV2, ASI1, ECM16, GAT2, NDE1, DNF3, MLH1, EAR1, DDR48, YMR173W-A,
ECM5, GCV2, SGS1, ICY1, YMR196W, CIK1, ERG2, HFA1, CEF1, SKY1, ESC1, TAF7, RRP5, PEP5, RKR1, GTO3, TRM732, ZDS1, CAT8, TDA1, UBP15, ADH6, FET4, MON2, BNI1,
PIK1, POL2, ORC5, DSL1, SIP3, RAD50, ATG2, LAP3, KEX2, SIN4, YNL234W, BNI4, YNL228W, JJJ1, SQS1, POP1, ADE12, PPN2, MER1, RHO5, TDA7, APC1, SKO1, RIA1, CBK1,
MPF1, YNL140C, THO2, FAR11, NMA111, DCP2, INP52, LEU4, POL1, APP1, NST1, TOP2, TCB2, PMS1, APJ1, FKH2, VAC7, CRZ1, FAP1, HDA1, HEF3, VPS27, ACC1, ARE2, SSK2,
BRE5, YNR065C, YNR068C, NOP8, RIB4, ARG8, RTC1, PFK27, ALR1, MDH2, MCH4, WSC3, NDJ1, PKH2, SDD3, DUF1, IRA2, HST1, CRT10, ARG1, PSH1, GAL11, YOL046C, PSK2, GAS5,
SIN3, IZH2, SGT2, AHC1, EXO1, WHI2, STD1, NOB1, LPL1, YOR062C, GYP1, NRT1, CMR2, LEU9, INP53, CEX1, AZF1, UBP2, RGA1, ADE2, EFT1, SIA1, RPB2, PDR5, NFI1,
MSB1, ULS1, THI72, RET1, PTP2, MKK1, KIN4, IRC13, TRE2, VPH1, SNF2, YPK9, UAF30, BUD7, YOR302W, CPA1, ISW2, MCH5, SFG1, LDB19, MYO2, SCD5, KRE5, TEA1, RPA190,
REV1, PYK2, PIP2, MRS6, GPB1, ATF1, PLC1, GYP5, IQG1, FAS2, NEW1, FMP40, RSA1, MRN1, RTT10, CTI6, PPQ1, CDC60, YPL150W, ATG5, FRK1, GIP3, KAP120, DBP1, BEM3,
GDE1, SSE1, SYH1, SSU1, GLR1, RLM1, YPL088W, SEC16, MOT1, MUK1, HTC1, ALD6, PDR12, SUR1, DIG1, PMA2, SVL3, SKS1, MET12, RAD1, VTC3, CTF19, IRC15, PDH1, YPR002C-A,
HAA1, SDD4, YPR027C, SRO7, GLN1, ATG11, SPE3, NOT5, TKL1, SYT1, LEC1, FHL1, RGC1, HOB2, AXL1, MEP3, TAZ1, MMS1, MET16, ATG13, SKI3, GDH3, OAF1, CDC24, CLN3,
CDC19, GIP4, MYO4, LTE1, PSK1, SWH1, PHO11, YBL113C, SRO77, PKC1, RTG3, ECM21, BRN1, MRX3, TEL1, BOI1, NUP170, KIP1, SKT5, YBL053W, SAS3, EDE1, ECM13, APL3, POL12,
STU1, PIM1, FUS3, UTP20, NTH2, FLR1, IPP1, YPK3, CHS2, QDR3, GIP1, ZTA1, REG2, PRP6, ECM33, SPT7, TEC1, KHA1, SRS2, ARG3, ALY2, TAX4, SCP160, SDH9, GYP6,
NUP192, VPS53, YPR204W, YCR024C-B, LSO2, MCO6, YLR154C-H, MIP6, YOR192C-C, NAG1, YLR157W-E, YAL037C-B, YER068C-A, YIL115W-A, YJL026C-A, YKR075W-A, YLL019W-A, YNL103W-A

RNA-seq analysis - WT vs TF Deletion (indirect evidence; Loll-Krippleber 2017, PMID 28916784). Strain BY4741. Condition: Grown to mid-logarithmic phase in YPD and then treated with 200 mM hydroxyurea (HU), and sampled after 1h. Transcription factor gene deletion. Genes positively regulated (868):
PHO3, PHO5, VPS15, EXO84, VID24, AIM3, RAD16, LYS2, TFC1, PTC4, MEC1, IRA1, ADH5, TBS1, SPP381, ICS2, NPL4, SMY2, COS111, DUR12, PYC2, PDB1, TDP1, YBR225W, ARO4,
MTC4, RIF1, PPS1, YBR287W, VBA2, SUL1, PHO89, MAL31, CHA1, MRC1, ATG22, HIS4, YCL021W-A, BUD3, SAT4, YCR018C-A, PMP1, NPP1, BPH1, SNT1, TAF2, TVS1, SED4, ATG15, SSK22,
SRB8, ABP1, KIN82, MSH3, CDC39, RDS1, GYP7, YDL228C, WHI4, GDH2, GGC1, SNF3, UFD2, YDL185C-A, VMA1, AIT1, DLD1, GLT1, SAS10, COP1, RPO21, CDC53, CDC48, CYK3, IWR1,
TRM3, PHO2, VAM6, AHK1, USO1, PRM7, BSC1, GPR1, YDL034W, SLX5, SNQ2, KCS1, REG1, MRH1, LYS14, KRS1, DBF4, AFR1, VTC5, DNF2, YDR094W, GIS1, MSH6, STE5, SPO71,
KIN1, ARO1, MTC5, YCF1, HPR1, DOP1, SWI5, YDR149C, NUM1, ENT5, YDR154C, CPR1, HOM2, SEC7, SCC2, SND1, EBS1, MSS4, ADR1, SIR4, IVY1, VHS1, PAM1, EXG2, CCC2,
YDR274C, MTH1, PHM6, GCN2, SSD1, CFT1, SUM1, YSP2, UBX5, SWR1, MSN5, YDR338C, SBE2, EAF1, MOR1, RGA2, EFT2, SAC7, SXM1, TRS120, SYF1, HKR1, CYM1, APT2, YDR442W,
SSN2, PPN1, TOM1, MFA1, SPP41, PHO8, KRE2, PAC11, IZH1, VPS3, PSP1, AGE1, APA2, CIN8, HHY1, POL5, GLY1, GTA1, MCM3, GEA2, PMP2, MNN1, FMP52, SEC3, YAT2,
MIG3, PHM8, MXR1, SAP1, HOM3, HIS1, HMF1, PCL6, ARG56, VTC1, ALD5, PTP3, DOT6, MET6, UBP9, NUP157, FLO8, BOI2, SPR6, RSP5, SAK1, PMD1, GDI1, MAG1, DDI1,
BEM2, RAD4, CHD1, PAB1, DNF1, BCK2, RPH1, RAD3, BRR2, AQY3, OTU1, LAM5, RPO41, MIL1, RIM15, STE2, SMC1, BLM10, VTC2, GCN20, AIP5, FAB1, CSS2, MET10, SMC2,
PHO4, SAP155, MNT2, MTO1, SDT1, KIP3, CLG1, MIG2, CHC1, MDS3, GCN1, TPN1, ATG1, XRN1, HUR1, PMR1, RAD54, ARI1, AMS1, INO80, HUL5, YGL140C, ITC1, SNT2, MON1,
CDC20, YGL114W, PAN2, SPC105, NUP145, MAD1, HSF1, SGF73, PYC1, VIR1, MIG1, ALK1, PUF4, PDR1, LEU1, PMA1, CDH1, YGR017W, YGR018C, IMO32, ACB1, YGR039W, KSS1, RSC1, ADE6,
NNF2, UTP22, VAS1, ASK10, ESP1, CLB1, MEP1, CAF130, SKN1, ECL1, CHO2, RTS3, PSD2, ATF2, RNR4, UBR1, YPP1, ADE3, SLI1, CCH1, CRM1, HSV2, PHO81, YGR237C, YAP1802,
LSC2, RAD2, YGR259C, TNA1, YTA7, SLH1, SCW4, YOR1, BIO2, IMA1, MAL11, ECM29, WSC4, SNF6, YHL008C, STE20, GPA1, MYO1, DAP2, YHI9, NCP1, SMF2, CPR2, OSH3, NMD2,
YHR078W, IRE1, LAM4, KSP1, HXT1, KIC1, SBE22, SET1, YHR131C, SPL2, MTC6, LAM1, YAP1801, MPC2, SOL3, DNA2, PRP8, KOG1, GPI16, MNL1, SCH9, SKN7, PHO12, YIL165C, BNR1,
ESL1, MCM10, MLP2, SLN1, NDC80, ASG1, TAO3, STH1, SIM1, PRM5, NUP159, HOS4, XBP1, AVT7, KTR7, SER33, NEO1, NOT3, SSM4, IRR1, FAA3, DAL1, MGA2, YJL213W, LAA1,
PHO90, UBP12, ELO1, HAL5, FAR1, VPS35, YAK1, URA2, TRK1, PBS2, SPT10, LSM1, NCA3, UTP10, PRM10, YJL107C, CHS6, SAP185, BCK1, RNR2, BBC1, TPH3, VTC4, CYR1, MET3,
BNA1, GEA1, RAV1, RAD26, SSC1, UTR1, CBF1, TOR1, BNA2, BIR1, BUD4, CPA2, JHD2, NMD5, SGM1, MET5, IML1, HIR3, BAT2, URA1, OXP1, DOA1, UBA1, STE6, LOS1,
TOR2, PTK1, PEX1, PXA2, FAS1, PRS1, SNU114, NNK1, APE2, CTK1, MYO3, OAC1, HAP4, SEG2, APE1, HSL1, YJU2, BUD2, SMY1, STB6, MSN4, DEF1, YKL030W, MAE1, PUT3,
URB1, UFD4, MET14, SAP190, SPO14, UTH1, DYN1, MET1, SIS2, YKR075C, ECM4, TGL4, MLP1, ESL2, UBP11, BAS1, YLL067C, YLL066C, FRE6, YBT1, VPS13, UBI4, ENT4, SPA2, KNS1,
COX19, BPT1, PUF3, YEH1, PSR1, SFI1, YLR001C, UBR2, RAD5, RIC1, AFB1, NFG1, YLR046C, FRE8, SHM2, LAM6, SMC4, CSF1, XDJ1, KIN2, REA1, CFT2, ACE2, NHA1, ACS2,
ASP3-1, ASP3-2, ASP3-3, ATG26, MSC3, IFH1, UCC1, TOP3, IRC20, YLR257W, BOP2, YCS4, ECM38, STT4, CDC25, PEX30, GAS2, BUD8, ROM2, SMC6, SKI2, VIP1, URA4, DCK1, TUS1,
SEN1, ECM30, SEC39, SIR3, LEU3, FMP27, YRF1-4, YRF1-5, ERG13, PHO84, NAB6, YML116W-A, ZDS2, NUP188, ARG81, UFO1, HMG1, TCB3, COG8, DAK1, NTE1, HUG1, RSE1, AMD1, SRC1,
YAP1, VRL1, PLB1, CLU1, MSN2, YMR046W-A, STV1, MOT3, PDS5, NAM7, VBA1, MUB1, LAF1, YPK2, YKU80, ILV2, ASI1, ECM16, GAT2, NDE1, DNF3, MLH1, EAR1, DDR48, YMR173W-A,
ECM5, GCV2, SGS1, ICY1, YMR196W, CIK1, ERG2, HFA1, CEF1, SKY1, ESC1, TAF7, RRP5, PEP5, RKR1, GTO3, TRM732, ZDS1, CAT8, TDA1, UBP15, ADH6, FET4, MON2, BNI1,
PIK1, POL2, ORC5, DSL1, SIP3, RAD50, ATG2, LAP3, KEX2, SIN4, YNL234W, BNI4, YNL228W, JJJ1, SQS1, POP1, ADE12, PPN2, MER1, RHO5, TDA7, APC1, SKO1, RIA1, CBK1,
MPF1, YNL140C, THO2, FAR11, NMA111, DCP2, INP52, LEU4, POL1, APP1, NST1, TOP2, TCB2, PMS1, APJ1, FKH2, VAC7, CRZ1, FAP1, HDA1, HEF3, VPS27, ACC1, ARE2, SSK2,
BRE5, YNR065C, YNR068C, NOP8, RIB4, ARG8, RTC1, PFK27, ALR1, MDH2, MCH4, WSC3, NDJ1, PKH2, SDD3, DUF1, IRA2, HST1, CRT10, ARG1, PSH1, GAL11, YOL046C, PSK2, GAS5,
SIN3, IZH2, SGT2, AHC1, EXO1, WHI2, STD1, NOB1, LPL1, YOR062C, GYP1, NRT1, CMR2, LEU9, INP53, CEX1, AZF1, UBP2, RGA1, ADE2, EFT1, SIA1, RPB2, PDR5, NFI1,
MSB1, ULS1, THI72, RET1, PTP2, MKK1, KIN4, IRC13, TRE2, VPH1, SNF2, YPK9, UAF30, BUD7, YOR302W, CPA1, ISW2, MCH5, SFG1, LDB19, MYO2, SCD5, KRE5, TEA1, RPA190,
REV1, PYK2, PIP2, MRS6, GPB1, ATF1, PLC1, GYP5, IQG1, FAS2, NEW1, FMP40, RSA1, MRN1, RTT10, CTI6, PPQ1, CDC60, YPL150W, ATG5, FRK1, GIP3, KAP120, DBP1, BEM3,
GDE1, SSE1, SYH1, SSU1, GLR1, RLM1, YPL088W, SEC16, MOT1, MUK1, HTC1, ALD6, PDR12, SUR1, DIG1, PMA2, SVL3, SKS1, MET12, RAD1, VTC3, CTF19, IRC15, PDH1, YPR002C-A,
HAA1, SDD4, YPR027C, SRO7, GLN1, ATG11, SPE3, NOT5, TKL1, SYT1, LEC1, FHL1, RGC1, HOB2, AXL1, MEP3, TAZ1, MMS1, MET16, ATG13, SKI3, GDH3, OAF1, CDC24, CLN3,
CDC19, GIP4, MYO4, LTE1, PSK1, SWH1, PHO11, YBL113C, SRO77, PKC1, RTG3, ECM21, BRN1, MRX3, TEL1, BOI1, NUP170, KIP1, SKT5, YBL053W, SAS3, EDE1, ECM13, APL3, POL12,
STU1, PIM1, FUS3, UTP20, NTH2, FLR1, IPP1, YPK3, CHS2, QDR3, GIP1, ZTA1, REG2, PRP6, ECM33, SPT7, TEC1, KHA1, SRS2, ARG3, ALY2, TAX4, SCP160, SDH9, GYP6,
NUP192, VPS53, YPR204W, YCR024C-B, LSO2, MCO6, YLR154C-H, MIP6, YOR192C-C, NAG1, YLR157W-E, YAL037C-B, YER068C-A, YIL115W-A, YJL026C-A, YKR075W-A, YLL019W-A, YNL103W-A

RNA-seq analysis - WT vs TF Deletion (indirect evidence; Loll-Krippleber 2017, PMID 28916784). Strain BY4741. Condition: Yeast cultures were grown in yeast extract-peptone-dextrose to mid-log phase. Genes positively regulated (809):
PHO5, VPS15, CYC8, TEF2, TFC1, VMA2, MEC1, IRA1, TBS1, NPL4, SMY2, GDT1, RPS9B, DUR12, PYC2, YBR220C, PDB1, PCS60, YBR225W, SHM1, RIF1, PPS1, SUL1, PHO89, GFD2,
YCL021W-A, BUD3, SAT4, YCR018C-A, PMP1, RPS14A, BPH1, SNT1, ELO2, TAF2, TVS1, SRB8, MSH3, CDC39, LRG1, SSB1, YDL228C, WHI4, GDH2, YCX1, UFD2, YDL185C-A, VMA1, GLT1, DHH1,
NOP14, LDB17, COP1, RPO21, RGT2, RPL41B, CDC53, CDC48, CYK3, TRM3, SUB2, RPS16B, RPP1A, VAM6, AHK1, USO1, MBP1, PRP11, PRM7, BSC1, GPR1, MPS1, SLX5, MAF1, KCS1,
VPS54, REG1, YDR029W, MRH1, LYS14, KRS1, DBF4, YDR061W, VPS41, PDC2, VTC5, DNF2, MSH6, STE5, KIN1, ARO1, MTC5, HPR1, DOP1, YDR149C, NUM1, YDR154C, CPR1, SAC3, SEC7,
NGG1, SCC2, SND1, EBS1, ADR1, RAD9, ADK1, SIR4, VHS1, PAM1, EXG2, YDR274C, MTH1, PHM6, GCN2, ZIP1, NSE3, SRP101, SSD1, CFT1, SUM1, YCG1, YSP2, SWR1, MSN5,
YDR340W, HXT3, PAL1, SBE2, YPQ2, SPC110, MOR1, RGA2, RPP2B, EFT2, SXM1, TRS120, SIZ1, STE14, SYF1, HKR1, CYM1, SSN2, GUK1, TOM1, SPP41, PKH3, JIP4, PHO8, KRE2,
VPS72, VPS3, LCD1, SAM2, AGE1, CIN8, POL5, VMA3, GEA2, PMP2, MIT1, YEA6, MNN1, YND1, SEC3, PRP22, SBH2, PRO3, MIG3, MXR1, HMF1, PCL6, CEM1, VTC1, ALD5,
PTP3, DOT6, MET6, NUP157, FLO8, KAP123, BOI2, SPR6, DSE1, RSP5, SAK1, PMD1, GDI1, YER138W-A, MAG1, DDI1, SPT15, YER152C, BEM2, COG3, CHD1, PAB1, DNF1, BCK2, RAD3,
BRR2, ECM32, OTU1, LAM5, ACT1, RPO41, MIL1, RIM15, SMC1, BLM10, VTC2, GCN20, FAB1, MET10, SMC2, RPL29, PHO4, SAP155, MNT2, GUS1, SEC15, SAP4, KIP3, CHC1, MDS3,
GCN1, RPS26A, TPN1, ATG1, XRN1, SPO74, PMR1, INO80, RPL9A, HUL5, YGL140C, RPL1B, ITC1, SNT2, MON1, RPS2, PAN2, SPC105, NUP145, MAD1, RPL7A, YGL039W, VIR1, MIG1, KAP122,
PDR1, LEU1, CDH1, YGR017W, YGR018C, RPL26B, YGR035C, ACB1, KSS1, RME1, RSC1, ADE6, ENV11, NNF2, UTP22, VAS1, ESP1, MDR1, SPT6, SKN1, ECL1, GPC1, TIF4631, PSD2, ATF2,
UBR1, TDH3, YPP1, ADE3, YGR210C, CCH1, CRM1, AZR1, PHO81, PFK1, SDA1, ENO1, RAD2, YGR259C, TNA1, YTA7, SLH1, YOR1, BIO2, ECM29, YHL026C, RPS20, STE20, GPA1, DED81,
MYO1, MSC7, CUP1-1, CUP1-2, CPR2, OSH3, NMD2, YHR078W, IRE1, KSP1, HXT1, KIC1, SBE22, SET1, YHR131C, WSS1, SPL2, DSE2, LAM1, SOL3, DNA2, PRP8, ENO2, KOG1, GPI16,
RPS4B, SCH9, SKN7, PHO12, CSS1, BNR1, ESL1, MLP2, ASG1, TAO3, STH1, NUP159, HOS4, AVT7, KTR7, SER33, GPP1, MMF1, PCL7, DFG10, NEO1, NOT3, CST6, ULP2, SSM4,
VID28, FAA3, MGA2, LAA1, PHO90, ELO1, VPS35, YAK1, URA2, TRK1, LSM1, MDV1, UTP10, GSH1, CHS6, BCK1, RNR2, VTC4, CYR1, BNA1, RBH2, GEA1, RAV1, URB2, SSC1,
UTR1, PTK2, CBF1, TOR1, BUD4, LIH1, NMD5, SGM1, MET5, IML1, HOM6, HIR3, HMS2, BAT2, FRE2, URA1, OXP1, DOA1, UBA1, STE6, LOS1, TOR2, PTK1, PEX1, FAS1,
PRS1, TPO5, SNU114, NNK1, APE2, YKL153W, GPM1, CTK1, MYO3, OAC1, SEG2, HSL1, SMY1, NUP120, TMA19, DEF1, ELM1, PHD1, RGT1, YKL030W, MAE1, TCD2, URB1, UFD4, MET14,
HEL1, SAP190, SET3, SPO14, UTH1, DYN1, RPS21A, OAF3, SIS2, YKR075C, NUP133, TGL4, MLP1, ESL2, UBP11, MMP1, YBT1, VPS13, ENT4, YLL032C, SPA2, BPT1, PUF3, PSR1, UBR2,
RAD5, RIC1, AFB1, NFG1, YLR046C, FRE8, PET309, RGR1, SMC4, CSF1, KIN2, REA1, AHP1, CFT2, ZRT2, NHA1, PEP3, STM1, SEC10, HRD3, IFH1, UCC1, IRC20, YEF3, CTS1,
STT4, CDC25, YLR339C, RPP0, GAS2, BUD8, ROM2, IKI3, SKI2, BDF1, VIP1, YLR419W, URA4, DCK1, SEN1, IMD3, ECM30, SEC39, SIR3, HMG2, FMP27, ERG13, PHO84, YML119W, NAB6,
NUP188, RPL6A, TCB3, ORC1, RPS1B, GAL80, RSE1, SRC1, USA1, NSE5, YAP1, GIS4, VRL1, CLU1, HOF1, YMR046W-A, MOT3, NAM7, SEG1, MUB1, ASI1, NCW1, ECM16, GID8, RPL13B,
NDE1, CVM1, DNF3, INP2, MLH1, DDR48, YMR173W-A, ECM5, GCV2, SGS1, CIK1, HFA1, GAS3, GUA1, TRS130, ESC1, RRP5, PEP5, RKR1, PET111, ROY1, TRM732, ZDS1, ATR2, DSS1,
ADH2, UBP15, PSE1, TGL3, MON2, BNI1, PIK1, POL2, ORC5, DSL1, SIP3, RAD50, ATG2, ZWF1, SIN4, CNM67, POP1, PPN2, SSB2, RHO5, TDA7, RIA1, MPF1, YNL140C, THO2,
SPC98, NMA111, DCP2, MET4, POL1, NST1, TOP2, TCB2, MKT1, APJ1, FKH2, POR1, VAC7, FAP1, HDA1, PYP1, ACC1, ARE2, SSK2, BRE5, HOL1, FRE4, BSC5, CSS3, NOP8,
RIB4, PFK27, ALR1, RPL25, MDH2, SMF1, RPL18A, WSC3, NDJ1, ITR2, IZH4, PKH2, SDD3, ADH1, IRA2, AVO1, HST1, CRT10, SPE2, LDS2, PSK2, SIN3, IZH2, SGT2, DDL1,
WHI2, STD1, RPL3, GYP1, TCB1, CMR2, RPS7A, LEU9, INP53, RPO31, RIO1, UBP2, RGA1, EFT1, RPB2, PDR5, PNS1, ALE1, MSB1, ULS1, SLK19, BFR1, RET1, KIN4, ABP140,
VPH1, SNF2, YPK9, BUD7, CPA1, ISW2, LDB19, MIP1, ALA1, KRE5, RPA190, TYE7, REV1, PIP2, MRS6, GPB1, ATF1, PLC1, CLN2, GYP5, YPL245W, IQG1, FAS2, ALG5, NEW1,
RPL1A, MRN1, RTT10, CTI6, DAP1, REV3, CDC60, YPL150W, GIP3, KAP120, IDI1, BEM3, GDE1, SSE1, SYH1, EEB1, SSU1, ELP3, SEC16, MOT1, RPL21B, GCR1, YTA6, HTC1, DIG1,
SVL3, MET12, RAD1, VTC3, CTF19, IRC15, CHL1, YPR002C-A, SUT2, AGC1, SDD4, APL4, PUF2, RPL43A, YPR044C, ATG11, SEC8, SPE3, MED1, NOT5, TKL1, TEF1, SYT1, LEC1, FHL1,
COG4, RGC1, RRG8, HOB2, AXL1, RPS23B, TAZ1, MMS1, SKI3, BI4, OLI1, COX2, BDH1, GPB2, OAF1, GCV3, CDC24, CDC19, GIP4, MYO4, DRS2, LTE1, FUN30, PSK1, VPS8,
SWH1, PHO11, IMD1, PKC1, ECM21, MRX3, YBL094C, RPL32, TEL1, BOI1, CDC27, NUP170, RPS8A, SAS3, APL3, STU1, YBL029W, PIM1, POP8, FUS3, PDR3, UTP20, FLR1, IPP1, YBR012C,
MNN2, GAL1, OLA1, RKM3, RPS11B, YRO2, TIP1, SPT7, UBC4, MIS1, RPL19A, IST2, ALY2, IML2, SCP160, BNA3, NUP192, VPS53, YCR024C-B, MIP6, YLR157W-E, MEO1, YAL037C-B, YER023C-A, YER152W-A,
YER165C-A, YFR009W-A, YGL123C-A, YHR052W-A, YHR054W-A, YHR165W-A, YIL115W-A, YKR075W-A, YOR161W-B

RNA-seq analysis - WT vs TF Deletion (indirect evidence; Loll-Krippleber 2017, PMID 28916784). Strain BY4741. Condition: Grown to mid-logarithmic phase in YPD medium. Transcription factor gene deletion. Genes positively regulated (809):
PHO5, VPS15, CYC8, TEF2, TFC1, VMA2, MEC1, IRA1, TBS1, NPL4, SMY2, GDT1, RPS9B, DUR12, PYC2, YBR220C, PDB1, PCS60, YBR225W, SHM1, RIF1, PPS1, SUL1, PHO89, GFD2,
YCL021W-A, BUD3, SAT4, YCR018C-A, PMP1, RPS14A, BPH1, SNT1, ELO2, TAF2, TVS1, SRB8, MSH3, CDC39, LRG1, SSB1, YDL228C, WHI4, GDH2, YCX1, UFD2, YDL185C-A, VMA1, GLT1, DHH1,
NOP14, LDB17, COP1, RPO21, RGT2, RPL41B, CDC53, CDC48, CYK3, TRM3, SUB2, RPS16B, RPP1A, VAM6, AHK1, USO1, MBP1, PRP11, PRM7, BSC1, GPR1, MPS1, SLX5, MAF1, KCS1,
VPS54, REG1, YDR029W, MRH1, LYS14, KRS1, DBF4, YDR061W, VPS41, PDC2, VTC5, DNF2, MSH6, STE5, KIN1, ARO1, MTC5, HPR1, DOP1, YDR149C, NUM1, YDR154C, CPR1, SAC3, SEC7,
NGG1, SCC2, SND1, EBS1, ADR1, RAD9, ADK1, SIR4, VHS1, PAM1, EXG2, YDR274C, MTH1, PHM6, GCN2, ZIP1, NSE3, SRP101, SSD1, CFT1, SUM1, YCG1, YSP2, SWR1, MSN5,
YDR340W, HXT3, PAL1, SBE2, YPQ2, SPC110, MOR1, RGA2, RPP2B, EFT2, SXM1, TRS120, SIZ1, STE14, SYF1, HKR1, CYM1, SSN2, GUK1, TOM1, SPP41, PKH3, JIP4, PHO8, KRE2,
VPS72, VPS3, LCD1, SAM2, AGE1, CIN8, POL5, VMA3, GEA2, PMP2, MIT1, YEA6, MNN1, YND1, SEC3, PRP22, SBH2, PRO3, MIG3, MXR1, HMF1, PCL6, CEM1, VTC1, ALD5,
PTP3, DOT6, MET6, NUP157, FLO8, KAP123, BOI2, SPR6, DSE1, RSP5, SAK1, PMD1, GDI1, YER138W-A, MAG1, DDI1, SPT15, YER152C, BEM2, COG3, CHD1, PAB1, DNF1, BCK2, RAD3,
BRR2, ECM32, OTU1, LAM5, ACT1, RPO41, MIL1, RIM15, SMC1, BLM10, VTC2, GCN20, FAB1, MET10, SMC2, RPL29, PHO4, SAP155, MNT2, GUS1, SEC15, SAP4, KIP3, CHC1, MDS3,
GCN1, RPS26A, TPN1, ATG1, XRN1, SPO74, PMR1, INO80, RPL9A, HUL5, YGL140C, RPL1B, ITC1, SNT2, MON1, RPS2, PAN2, SPC105, NUP145, MAD1, RPL7A, YGL039W, VIR1, MIG1, KAP122,
PDR1, LEU1, CDH1, YGR017W, YGR018C, RPL26B, YGR035C, ACB1, KSS1, RME1, RSC1, ADE6, ENV11, NNF2, UTP22, VAS1, ESP1, MDR1, SPT6, SKN1, ECL1, GPC1, TIF4631, PSD2, ATF2,
UBR1, TDH3, YPP1, ADE3, YGR210C, CCH1, CRM1, AZR1, PHO81, PFK1, SDA1, ENO1, RAD2, YGR259C, TNA1, YTA7, SLH1, YOR1, BIO2, ECM29, YHL026C, RPS20, STE20, GPA1, DED81,
MYO1, MSC7, CUP1-1, CUP1-2, CPR2, OSH3, NMD2, YHR078W, IRE1, KSP1, HXT1, KIC1, SBE22, SET1, YHR131C, WSS1, SPL2, DSE2, LAM1, SOL3, DNA2, PRP8, ENO2, KOG1, GPI16,
RPS4B, SCH9, SKN7, PHO12, CSS1, BNR1, ESL1, MLP2, ASG1, TAO3, STH1, NUP159, HOS4, AVT7, KTR7, SER33, GPP1, MMF1, PCL7, DFG10, NEO1, NOT3, CST6, ULP2, SSM4,
VID28, FAA3, MGA2, LAA1, PHO90, ELO1, VPS35, YAK1, URA2, TRK1, LSM1, MDV1, UTP10, GSH1, CHS6, BCK1, RNR2, VTC4, CYR1, BNA1, RBH2, GEA1, RAV1, URB2, SSC1,
UTR1, PTK2, CBF1, TOR1, BUD4, LIH1, NMD5, SGM1, MET5, IML1, HOM6, HIR3, HMS2, BAT2, FRE2, URA1, OXP1, DOA1, UBA1, STE6, LOS1, TOR2, PTK1, PEX1, FAS1,
PRS1, TPO5, SNU114, NNK1, APE2, YKL153W, GPM1, CTK1, MYO3, OAC1, SEG2, HSL1, SMY1, NUP120, TMA19, DEF1, ELM1, PHD1, RGT1, YKL030W, MAE1, TCD2, URB1, UFD4, MET14,
HEL1, SAP190, SET3, SPO14, UTH1, DYN1, RPS21A, OAF3, SIS2, YKR075C, NUP133, TGL4, MLP1, ESL2, UBP11, MMP1, YBT1, VPS13, ENT4, YLL032C, SPA2, BPT1, PUF3, PSR1, UBR2,
RAD5, RIC1, AFB1, NFG1, YLR046C, FRE8, PET309, RGR1, SMC4, CSF1, KIN2, REA1, AHP1, CFT2, ZRT2, NHA1, PEP3, STM1, SEC10, HRD3, IFH1, UCC1, IRC20, YEF3, CTS1,
STT4, CDC25, YLR339C, RPP0, GAS2, BUD8, ROM2, IKI3, SKI2, BDF1, VIP1, YLR419W, URA4, DCK1, SEN1, IMD3, ECM30, SEC39, SIR3, HMG2, FMP27, ERG13, PHO84, YML119W, NAB6,
NUP188, RPL6A, TCB3, ORC1, RPS1B, GAL80, RSE1, SRC1, USA1, NSE5, YAP1, GIS4, VRL1, CLU1, HOF1, YMR046W-A, MOT3, NAM7, SEG1, MUB1, ASI1, NCW1, ECM16, GID8, RPL13B,
NDE1, CVM1, DNF3, INP2, MLH1, DDR48, YMR173W-A, ECM5, GCV2, SGS1, CIK1, HFA1, GAS3, GUA1, TRS130, ESC1, RRP5, PEP5, RKR1, PET111, ROY1, TRM732, ZDS1, ATR2, DSS1,
ADH2, UBP15, PSE1, TGL3, MON2, BNI1, PIK1, POL2, ORC5, DSL1, SIP3, RAD50, ATG2, ZWF1, SIN4, CNM67, POP1, PPN2, SSB2, RHO5, TDA7, RIA1, MPF1, YNL140C, THO2,
SPC98, NMA111, DCP2, MET4, POL1, NST1, TOP2, TCB2, MKT1, APJ1, FKH2, POR1, VAC7, FAP1, HDA1, PYP1, ACC1, ARE2, SSK2, BRE5, HOL1, FRE4, BSC5, CSS3, NOP8,
RIB4, PFK27, ALR1, RPL25, MDH2, SMF1, RPL18A, WSC3, NDJ1, ITR2, IZH4, PKH2, SDD3, ADH1, IRA2, AVO1, HST1, CRT10, SPE2, LDS2, PSK2, SIN3, IZH2, SGT2, DDL1,
WHI2, STD1, RPL3, GYP1, TCB1, CMR2, RPS7A, LEU9, INP53, RPO31, RIO1, UBP2, RGA1, EFT1, RPB2, PDR5, PNS1, ALE1, MSB1, ULS1, SLK19, BFR1, RET1, KIN4, ABP140,
VPH1, SNF2, YPK9, BUD7, CPA1, ISW2, LDB19, MIP1, ALA1, KRE5, RPA190, TYE7, REV1, PIP2, MRS6, GPB1, ATF1, PLC1, CLN2, GYP5, YPL245W, IQG1, FAS2, ALG5, NEW1,
RPL1A, MRN1, RTT10, CTI6, DAP1, REV3, CDC60, YPL150W, GIP3, KAP120, IDI1, BEM3, GDE1, SSE1, SYH1, EEB1, SSU1, ELP3, SEC16, MOT1, RPL21B, GCR1, YTA6, HTC1, DIG1,
SVL3, MET12, RAD1, VTC3, CTF19, IRC15, CHL1, YPR002C-A, SUT2, AGC1, SDD4, APL4, PUF2, RPL43A, YPR044C, ATG11, SEC8, SPE3, MED1, NOT5, TKL1, TEF1, SYT1, LEC1, FHL1,
COG4, RGC1, RRG8, HOB2, AXL1, RPS23B, TAZ1, MMS1, SKI3, BI4, OLI1, COX2, BDH1, GPB2, OAF1, GCV3, CDC24, CDC19, GIP4, MYO4, DRS2, LTE1, FUN30, PSK1, VPS8,
SWH1, PHO11, IMD1, PKC1, ECM21, MRX3, YBL094C, RPL32, TEL1, BOI1, CDC27, NUP170, RPS8A, SAS3, APL3, STU1, YBL029W, PIM1, POP8, FUS3, PDR3, UTP20, FLR1, IPP1, YBR012C,
MNN2, GAL1, OLA1, RKM3, RPS11B, YRO2, TIP1, SPT7, UBC4, MIS1, RPL19A, IST2, ALY2, IML2, SCP160, BNA3, NUP192, VPS53, YCR024C-B, MIP6, YLR157W-E, MEO1, YAL037C-B, YER023C-A, YER152W-A,
YER165C-A, YFR009W-A, YGL123C-A, YHR052W-A, YHR054W-A, YHR165W-A, YIL115W-A, YKR075W-A, YOR161W-B
